Drug: Acanthopanax gracilistylus root bark
KEGG drug D09279

[Properties]
Source: Acanthopanax gracilistylus
Component: Periplocin, 2-Hydroxy-4-methoxybenzaldehyde, 4-Methoxysalicylaldehyde, Palmitic acid, Arachic acid, Linolic acid, Linolenic acid

[Efficacy]
Analeptic, Analgesic, Diuretic

[Classification]
Risk category of Japanese OTC drugs > Third-class OTC drugs > Crude drugs > Acanthopanax
Crude drugs > Dicot plants: asterids > Araliaceae (ginseng family)

[Comment]
Araliaceae (ginseng family) Acanthopanax gracilistylus root bark (dried)

[Cross-references]
PubChem: 96025959
